Data on one enzyme class from the literature (BRENDA)
Reaction: 3alpha-hydroxy-5beta-androstane-17-one + NAD+ = 5beta-androstane-3,17-dione + NADH + H+

Roe, C.R.; Kaplan, N.O. Purification and substrate specificities of bacterial hydroxysteroid dehydrogenases (1969), Biochemistry, 8, 5093-5103.
Organisms: Comamonas testosteroni
Natural substrates and products: 3alpha-hydroxy-5beta-androstane-17-one + NAD+ => 5beta-androstane-3,17-dione + NADH (etiocholanolone, strong substrate specificity)
Cofactors: NAD+
Source tissue: cell culture
Molecular weight: 47000 Da (meniscus depletion method, gel filtration)
Purification: to homogeneity, chromatography techniques, preparative gel electrophoresis
Application: analysis (selective microquantitation of steroid substrates)

Enzyme: EC 1.1.1.152: 3alpha-hydroxy-5beta-androstane-17-one 3alpha-dehydrogenase.
Class: Oxidoreductases > Acting on the CH-OH group of donors > With NAD+ or NADP+ as acceptor
Synonyms: 3alpha-hydroxy-5beta-steroid dehydrogenase, etiocholanolone 3alpha-dehydrogenase
KEGG pathways: Steroid hormone biosynthesis
Roe 1969, Protein: 2 strains, ATCC 11996 and STDH-m